cco-1, Protein CCO-1 (Caenorhabditis elegans)
=============================================

Lipid-related gene in the LIPID MAPS Proteome Database (LMP008109). Gene ID 172832. UniProt P90849.

Synonyms: CELE_F26E4.9
GO function: cytochrome-c oxidase activity (IEA)
GO process: determination of adult lifespan (IMP); lipid storage (IMP); mitochondrial ATP synthesis coupled proton transport (IMP)
GO component: mitochondrial envelope (IEA)
Domains: Cyt_c_oxidase_su5b